Receptor: Tnfrsf13c
Organism: Mus musculus
Protein name: Tumor necrosis factor receptor superfamily member 13C

Ligands in cell-cell communication lists:
1. Tnfsf13b (Tumor necrosis factor ligand superfamily member 13B): listed by Baccin 2020, Cain 2020, CellChatDB v2, CellTalkDB, ConnectomeDB2025, LIANA mouse consensus, NicheNet v1, OmniPath ligrecextra, Skelly 2018, Yuzwa 2016; BAFF signalling; secreted signaling; KEGG: mmu04060; inferred from the human pair; stimulation; Cytokine; both ligand; curators' verdict: correct; PMID 15697217, 11509692, 12721620, 15644327, 15851487, 12715002, 12571250, 22505257, 12755599, 11239407